# Phospho-beta-adrenergic receptor
KEGG compound C04141
Also called: [beta-Adrenergic receptor] phosphate

Properties
* Formula: C4H7N2O6PR2

Reactions
* ATP + beta-Adrenergic receptor <=> ADP + Phospho-beta-adrenergic receptor (R03274, EC 2.7.11.15)

Comment
* Generic compound in reaction hierarchy

Cross-references
* PubChem: 6826
